Reaction: Caspase-3 + Apaf-1-Caspase-9 cleaved complex <-> Caspase-3 cleaved + Apaf-1-Caspase-9 cleaved complex (SABIO-RK)

Homo sapiens: caspase-9 (EC 3.4.22.62), CASP3 (P42574), APAF1 (O14727), CASP9 (P55211). Source: Mathematical modeling identifies inhibitors of apoptosis as mediators of positive feedback and bistability (PMID 16978046).
  Caspase-3 + Apaf-1-Caspase-9 cleaved complex => Apaf-1-Caspase-9 cleaved complex + Caspase-3 cleaved + Caspase-3 cleaved